Organisms with evidence: Escherichia coli str. K-12 substr. MG1655, Cupriavidus necator H16, Methanococcus aeolicus, Lactococcus lactis subsp. lactis bv. diacetylactis, Klebsiella pneumoniae, Saccharomyces cerevisiae, Lactococcus lactis, Klebsiella aerogenes, Leuconostoc lactis
Source: MetaCyc
The source copy stores no step order; order and directions below are inferred from shared metabolites.

Reactions in order:
1. H+ + 2 pyruvate => (S)-2-acetolactate + CO2 (EC 2.2.1.6)
   enzyme: acetolactate synthase [Escherichia coli], encoded by ilvM (b3769); cofactors: FAD, thiamine diphosphate; inhibited by sulfometuron methyl, glyoxylate; located in cytosol
   enzyme: (S)-2-acetolactate synthase [Ralstonia eutropha], encoded by ilvH (Q0KCU3) + ilvB (Q0KCU4); cofactors: FAD, thiamine diphosphate; inhibited by L-leucine, L-isoleucine, 3-methyl-2-oxobutanoate, (2R)-2,3-dihydroxy-3-methylbutanoate, L-valine
   enzyme: pyruvate:pyruvate acetaldehydetransferase (decarboxylating) [Methanococcus aeolicus], encoded by ilvB (O08353) + ilvN (O08354); cofactors: a flavin, thiamine diphosphate, Mg2+; inhibited by L-isoleucine (competitive), L-valine (competitive)
   enzyme: α-acetolactate synthase [Lactococcus lactis], encoded by als (Q7DAV2)
   enzyme: acetolactate synthase [Escherichia coli], encoded by ilvB (b3671) + ilvN (b3670); cofactors: FAD, thiamine diphosphate, Mg2+; inhibited by L-leucine, 2-oxobutanoate, L-valine; located in cytosol
   enzyme: acetolactate synthase [Escherichia coli], encoded by ilvI (b0077) + ilvH (b0078); cofactors: thiamine diphosphate, FAD, Mg2+; inhibited by L-isoleucine, L-valine, sulfometuron methyl, L-leucine; located in cytosol
   enzyme: acetolactate synthase [Klebsiella pneumoniae], encoded by budB (P27696); cofactors: thiamine diphosphate
   enzyme: acetolactate synthase [Escherichia coli], encoded by ilvG (b4488)
2. (S)-2-acetolactate + an oxidized unknown electron carrier + H+ => diacetyl + CO2 + a reduced unknown electron carrier (spontaneous)
3. diacetyl + NADH + H+ => (R)-acetoin + NAD+ (EC 1.1.1.303)
   enzyme: [(R)-acetoin forming]-diacetyl reductase [Saccharomyces cerevisiae], encoded by BDH1 (YAL060W)
4. H+ + (S)-2-acetolactate => (R)-acetoin + CO2 (EC 4.1.1.5)
   enzyme: α-acetolactate decarboxylase [Lactococcus lactis], encoded by aldB (LL1228); activated by L-leucine (allosteric), Mn2+ (allosteric), Zn2+ (allosteric), L-isoleucine (allosteric), L-valine (allosteric)
   enzyme: acetolactate decarboxylase [Enterobacter aerogenes], encoded by budA (P05361)
   enzyme: α-acetolactate decarboxylase, gene not recorded (protein α-acetolactate decarboxylase subunit)
   enzyme: acetolactate decarboxylase [Leuconostoc lactis], encoded by aldB
   follows step 1
5. (R)-acetoin + NADH + H+ <=> (R,R)-2,3-butanediol + NAD+ (EC 1.1.1.4)
   enzyme: (R,R)-butanediol dehydrogenase [Saccharomyces cerevisiae], encoded by BDH1 (YAL060W); cofactors: Zn2+
   enzyme: (R-acetoin forming)-(R,R)-2,3-butanediol dehydrogenase, gene not recorded (protein -(R,R)-2,3-butanediol dehydrogenase subunit)
   follows step 3

Genes (11): ilvM, ilvH, ilvB, ilvN, als, ilvI, budB, ilvG, BDH1, aldB, budA

This is the pathway superpathway of (R,R)-butanediol biosynthesis

Identifier: P125-PWY
Synonyms: superpathway of (R; R)-butanediol biosynthesis; butylene glycol fermentation; butanediol fermentation
Pathway class: Butanediol Biosynthesis
Sub-pathways: (R,R)-butanediol biosynthesis; pyruvate fermentation to (R)-acetoin II; pyruvate fermentation to (R)-acetoin I
Linked pathways: pyruvate -> glycolysis I (from glucose 6-phosphate)
Expected taxonomic range: Bacteria
Key reactions: [(R)-acetoin forming]-diacetyl reductase; acetolactate decarboxylase
